Enolase (gene ENO, UniProt Q2NG02, HMDBP13159); also called 2-phospho-D-glycerate hydro-lyase, 2-phosphoglycerate dehydratase

Organism: Methanosphaera stadtmanae DSM 3091
EC: 4.2.1.11
Specific function: Catalyzes the reversible conversion of 2-phosphoglycerate into phosphoenolpyruvate. It is essential for the degradation of carbohydrates via glycolysis.
Domains: Enolase_C (PF00113), Enolase_N (PF03952)

Pathways:
Biosynthesis of amino acids (map01230); Biosynthesis of secondary metabolites (map01110); Carbon metabolism (map01200); glycolysis; Glycolysis / Gluconeogenesis (map00010); Methane metabolism (map00680); Microbial metabolism in diverse environments (map01120); RNA degradation (map03018)

Gene Ontology:
Biological process: glycolysis
Cellular component: cell surface; extracellular region; phosphopyruvate hydratase complex
Molecular function: magnesium ion binding; phosphopyruvate hydratase activity

References:
PMID 16385054